Pathway: L-leucine biosynthesis
Organism: Pyrobaculum calidifontis (strain DSM 21063 / JCM 11548 / VA1)

Class: Amino-acid biosynthesis

Sub-pathway: L-leucine from 3-methyl-2-oxobutanoate
Step 2 of 4: 3-isopropylmalate dehydratase large subunit, gene leuC (Pcal_1593), UniProt A3MWJ4, EC 4.2.1.33
  (2R,3S)-3-isopropylmalate = (2S)-2-isopropylmalate [RHEA:32287]
  Cofactors: [4Fe-4S] cluster
  Function: Catalyzes the isomerization between 2-isopropylmalate and 3-isopropylmalate, via the formation of 2-isopropylmaleate.
  Evidence for the pathway: by sequence model
Step 2 of 4: 3-isopropylmalate dehydratase small subunit, gene leuD (Pcal_1603), UniProt A3MWK3, EC 4.2.1.33
  (2R,3S)-3-isopropylmalate = (2S)-2-isopropylmalate [RHEA:32287]
  Function: Catalyzes the isomerization between 2-isopropylmalate and 3-isopropylmalate, via the formation of 2-isopropylmaleate.
  Evidence for the pathway: by sequence model
